SynGO synapse annotation of WNT5A
GO-CAM causal activity model. Organism: Homo sapiens.
Rationale: [Fig.2: "CRD-FZD9 blocks the calcium increase produced by Wnt-5a" - "Because Wnt-5a triggers an increase in intracellular Ca2+ concentration in hippocampal neurons (13), we attempted to understand the potential role of FZD9 in this effect by measuring the intracellular Ca2+ changes using the molecular probe Fura-2 AM. As expected, Wnt-5a treatment induced a rapid increase in the intensity of the Fura-2 AM signal (340/380 ratio), indicating a positive signaling modulation in intracellular Ca2+. Treatment with CRD-FZD9 blocked the Wnt-5a-mediated increase in the Ca2+ concentrations, whereas CRD-FZD9 has no effect (Fig. 2B). "] Fig.3: "CRD-FZD9 inhibits the spinogenesis triggered by Wnt-5a treatment" - "In agreement with previous reports (13), we observed that Wnt-5a increased the dendritic spine density (Fig. 3B). Interestingly, the exogenous addition of CRD-FZD9 inhibited the Wnt-5a-mediated increase in the density of dendritic protrusions after 2 h of Wnt-5a treatment." Fig.4: "FZD9 down-expression impairs Wnt-5a signaling" - "These experiments reveal that down-regulation of endogenous FZD9 selectively impairs the Wnt-5a-induced rapid increase in intracellular Ca2+ concentrations in hippocampal neurons." - "As shown in Fig. 4E, Wnt-5a treatment induced an increase in the number of dendritic protrusions in Fux-EGFP-transfected neurons, with a maximal effect at 2 h; however, this effect was reduced to basal levels in shFZD9-transfected neurons. ". Experimental description: - "Rat hippocampal cultures were prepared from embryonic day ..." - Species of Wnt5a is human and mouse (identical aa sequences; traced back via supplier R&D systems)
Gene products: WNT5A

Annotated activities:
1. activity of WNT5A [cell-based assay, confocal microscopy, over expression analysis: PMID 27402827]
   part of: regulation of postsynapse organization (occurs in glutamatergic synapse (part of hippocampal formation)) [PMID 27402827]